Sepsis on AHR and inflammatory factors
Xenobiotic receptors in mediating the effect of sepsis on drug metabolism. Chuanzhu Lv, et al. Acta Pharm Sin B. 2020 Jan;10(1):33-41. PMC6977532, Figure 2

Effects of sepsis on AHR and inflammatory factors. During sepsis, the activation of NF-κB increases the expression of inflammatory factors IL-1β and IL-10 in LPS-stimulated inflammatory macrophages, and the expression of AHR is upregulated through the NF-κB pathway. Concurrently, the activation of AHR can enhance the phosphorylation of SRC; then, p-SRC upregulates STAT3 phosphorylation, and p-STAT3 further positively regulates the production of IL-10 by macrophages.

Automatic matches of the figure's words to Homo sapiens gene names (unchecked): SRC, STAT3, AHR, IL1B, TLR4
